Target: RASGRP3
Organism: Homo sapiens
Identifier: Q8IV61
Protein name: Ras guanyl-releasing protein 3

Regulation collected from pathway and interaction resources:
1. PRKCQ (Protein kinase C theta type) activates RASGRP3 [HPRD, PhosphoNetworks, PhosphoPoint, PhosphoSite, SIGNOR, SPIKE, Wang, iPTMnet, phosphoELM; PMID 12730099, 15545601, 15657177]
2. DOK1 (Docking protein 1) activates RASGRP3 [CA1; PMID 9008161, 9233798]
3. PRKCA (Protein kinase C alpha type) activates RASGRP3 [CA1, Cui2007, Wang; PMID 12730099, 15213298]
4. PRKCB (Protein kinase C beta type) activates RASGRP3 [BioGRID, HINT, HPRD, PhosphoPoint, SPIKE, Wang; PMID 12730099, 15213298]
5. EFNB2 (Ephrin-B2) activates RASGRP3 [CA1; PMID 9233798]
6. GNB2 (Guanine nucleotide-binding protein G(I)/G(S)/G(T) subunit beta-2) activates RASGRP3 [CA1; PMID 8714559]
7. PRKCD (Protein kinase C delta type) acts on RASGRP3 [HPRD, PhosphoPoint, PhosphoSite, iPTMnet, phosphoELM; PMID 15213298]
8. Signalling regulators without a cited paper, each activates RASGRP3: GATA1, HGF [KEGG]; SOS1 [KEGG, Wang]; SOS2 [Wang]
9. AR (Androgen receptor) regulates transcription of RASGRP3 [HTRIdb; PMID 20610535]
10. CREB5 (Cyclic AMP-responsive element-binding protein 5) represses transcription of RASGRP3 [SIGNOR, TRRUST, DoRothEA confidence D; PMID 21132541]
11. FOXP3 (Forkhead box protein P3) regulates transcription of RASGRP3 [HTRIdb; PMID 20554955]
12. Phosphorylation at Thr133 by PRKCQ [HPRD, KEA, PhosphoNetworks, PhosphoSite, SIGNOR, phosphoELM; PMID 15545601, 15657177]; PRKCD [HPRD, PhosphoSite, phosphoELM]
13. Binding partners, no direction known: PLCG2 [KEGG, Wang]

Intercellular roles and location: intracellular
NetPath pathways: B cell receptor (BCR)